2-trans-Hexadecenal (cpd01800) in ModelSEED biochemistry

formula C16H30O, charge 0, mass 238.0; SMILES CCCCCCCCCCCCC/C=C/C=O; InChIKey KLJFYXOVGVXZKT-CCEZHUSRSA-N

Synonyms: (2E)-hexadec-2-enal; (2E)-hexadecenal; trans-hexadec-2-enal; Hexadecenal

KEGG C06123; MetaCyc CPD-292; ChEBI 17585

Formed in:
- Sphingosine 1-phosphate <=> Phosphoethanolamine + 2-trans-Hexadecenal (rxn31869, EC 4.1.2.27)
- 2-trans-Hexadecenal [inside] <=> 2-trans-Hexadecenal [outside] (rxn32340)
Consumed in:
- NADPH + H+ + 2-trans-Hexadecenal => NADP + Hexadecanal (rxn01782, EC 1.3.1.27)
- H2O + NAD + 2-trans-Hexadecenal => NADH + 2 H+ + (E)-hexadec-2-enoic acid (rxn47320)